Candidate Homo sapiens genes, from OCR of the figure and alias matching: RAC1, SDC1, RHOG, ACTG1, RAC2, CLTC, CLTB, ACTC1, ACTA1, RAC3, CLTA, ACTB, ARF6, ACTG2, ACTA2

Caption: Upon ligation and clustering by LDL, syndecan-1, -2 and -4 become enriched in detergent-resistant membranes and mediate the internalization of ligand via a non-clathrin endocytic route [,]. Syndecan-1 overexpression can restore apoE-VLDL uptake in human fibroblastic cells that possess no LDL receptor activity by non-clathrin, but raft-dependent process []. Syndecan-4 mediates FGF2 endocytosis in endothelial cells in a non-clathrin dependent way initiated by syndecan-4 clustering. This process is inhibited by cholesterol depletion, but not by dominant-negative dynamins. It resembles macropinocytosis as it is accelerated by active Rac, consistent with a need for actin membrane protrusions, blocked by dominant-negative Rac and by amiloride that blocks Na+/H+ exchange required for macropinocytosis [,]. Interestingly, syndecan-1 and -2 might have different kinetics of internalization and have differential effects on post-endocytic gene delivery mediated by polyethyleneimines []. Recent studies corroborate a role for HSPGs in raft-dependent, non-clathrin macropinocytic uptake. Although they lack crucial controls with syndecan-specific siRNA and thereby potentially also reflect the biology of other HSPGs i.e. glypicans, one can nevertheless reasonably assume these studies are relevant for syndecans. (1) Arginine-rich peptides, including the R8 and HIV-1 Tat peptides, require cell surface HSPGs and Rac activation for their macropinocytic uptake []. (2) DNA uptake relies on HSPGs, lipid rafts and macropinocytosis but is independent of clathrin, dynamin and caveolin-1 []. (3) Eosinophil cationic protein is internalized by macropinosomes, uses HSPGs as major receptor and trafficks along a detergent resistant compartment in a clathrin- and caveolin-independent manner. This endocytic route is regulated by Rac and ARF6 and requires cholesterol and PI3kinase activity []. (4) The internalization of Herpes Simplex virus protein 22 depends on HSPGs through a lipid raft, actin and ARF6 endocytic pathway, independent of clathrin and caveolin. Yet this pathway appears different from the above mentioned by two criteria. It is independent of Rac and dependent on dynamin []. (5) Dependence on dynamin was also observed in another study with other HSPG ligands, including HSPG antibodies []. Yet these internalizations were invariably clathrin- and caveolin-independent. Moreover these HSPGs endosomes are decorated with flotillin-1 and can be inhibited by siRNA against this protein. The further fate of HSPGs-endosomes is less clear. Evidence suggests progression to late endosomes [] and lysosomes unless recycling can take place in a syntenin-dependent manner [].
Paper: The signalling mechanisms of syndecan heparan sulphate proteoglycans. Kathleen Lambaerts, et al. Curr Opin Cell Biol. ;21(5):662-669. PMC2758656, F2
Pathway figure: Signalling mechanisms of syndecan heparan sulphate proteoglycans
